Monocyte, a Maestro in the Tumor Microenvironment (TME) of Breast Cancer
The Monocyte, a Maestro in the Tumor Microenvironment (TME) of Breast Cancer. Hoda T. Amer, et al. Cancers (Basel). 2022 Nov;14(21):5460. PMC9658645, F3

Role of TAMs and MDSCs in metastasis: 1. Tumor growth and invasion. 1.a. TAMs produce MMPs (MMP1/2/3/7/9) and cathepsin. 1.b. Chemokines such as acidic and rich in cysteine (SPARC), chemokine (C-C motif) ligand 18 (CCL18), αvβ5 integrins, phosphatidylinositol transfer protein 3 (PITPNM3), epidermal growth factor (EGF), EGF receptor (EGFR), colony-stimulating factor 1 (CSF-1), and CSF-1 receptor (CSF-1R) allow the interaction between tumor cells, thus facilitating the invasion step [].1.c. MDSCs facilitate the invasion step by producing MMPs and TGF-beta []. 2. Intravasation. 2.a. TAMs and MDSCs release VEGF-A [,]. 3. Extravasation. 3.a. Metastasis-associated macrophages (MAMs) accumulate at the metastatic site and also release VEGF-A. 3.b. The CCL2-CCR2 signaling pathway activates the CCL3-CCR1 signaling pathway in MAMs, leading to their accumulation in the metastatic site and thus attracting more tumor cells and prolonging the process of seeding. 4. Seeding []. 5. The metastatic niche in the lungs is induced by MDSCs through the production of CXCL-17 which recruits more MDSCs in the lungs, leading to an increase in the levels of platelet-derived growth factor-beta (PDGF-beta) that will induce angiogenesis, thus creating favorable conditions for metastatic cells [].

Text mining of the figure suggests these Homo sapiens genes: CXCL17, VEGFA, SPARC, CCL18, PITPNM3, EGF, CSF1
Text mining of the figure suggests these Mus musculus genes: Cxcl17, Vegfa, Sparc, Pitpnm3, Egf, Csf1
